Bromothalonil Drug Metabolism (SMP0130652, PW132320)

Organism: Homo sapiens
Category: Metabolite Pathway / Metabolic

Proteins
Solute carrier organic anion transporter family member 1B1 (SLCO1B1, Q9Y6L6)

Compounds and other labels in the diagram
Liver

Description
Bromothalonil is a drug that is not metabolized by the human body as determined by current research and biotransformer analysis. Bromothalonil passes through the liver and is then excreted from the body mainly through the kidney.

References
PMID 29126136, PMID 10358072, PMID 10601278, PMID 10644574